# short-chain acyl-CoA:electron-transfer flavoprotein 2,3-oxidoreductase
KEGG reaction R01178

[Equation]
Short-chain acyl-CoA + Electron-transferring flavoprotein <=> Short-chain trans-2,3-dehydroacyl-CoA + Reduced electron-transferring flavoprotein

[Compounds]
Electron-transferring flavoprotein (C04253)
Reduced electron-transferring flavoprotein (C04570)
Short-chain acyl-CoA (C20675, C24H39N7O17P3SR)
Short-chain trans-2,3-dehydroacyl-CoA (C20676, C24H37N7O17P3SR)

[Substrate-product pairs]
Short-chain acyl-CoA / Short-chain trans-2,3-dehydroacyl-CoA (RC00120)

[Enzymes]
1.3.99.3 Transferred to (EC 1.3.8.1)

[Orthologs]
butyryl-CoA dehydrogenase (ACADS, bcd, K00248): human ACADS

[Comment]
general reaction

[Cross-references]
RHEA: 25167 47199
